UDP-N-acetylglucosamine 1-carboxyvinyltransferase
Rhea reaction RHEA:18681 (part 2 of 3)

- Escherichia coli O6:H1 (strain CFT073 / ATCC 700928 / UPEC): murA, UDP-N-acetylglucosamine 1-carboxyvinyltransferase (P0A750; by sequence model)
- Escherichia coli O6:K15:H31 (strain 536 / UPEC): murA, UDP-N-acetylglucosamine 1-carboxyvinyltransferase (Q0TCS1; by sequence model)
- Escherichia coli O7:K1 (strain IAI39 / ExPEC): murA, UDP-N-acetylglucosamine 1-carboxyvinyltransferase (B7NKQ6; by sequence model)
- Escherichia coli O8 (strain IAI1): murA, UDP-N-acetylglucosamine 1-carboxyvinyltransferase (B7M095; by sequence model)
- Escherichia coli O81 (strain ED1a): murA, UDP-N-acetylglucosamine 1-carboxyvinyltransferase (B7N0X1; by sequence model)
- Escherichia coli O9:H4 (strain HS): murA, UDP-N-acetylglucosamine 1-carboxyvinyltransferase (A8A504; by sequence model)
- Escherichia fergusonii (strain ATCC 35469 / DSM 13698 / CCUG 18766 / IAM 14443 / JCM 21226 / LMG 7866 / NBRC 102419 / NCTC 12128 / CDC 0568-73): murA, UDP-N-acetylglucosamine 1-carboxyvinyltransferase (B7LR56; by sequence model)
- Fervidobacterium nodosum (strain ATCC 35602 / DSM 5306 / Rt17-B1): murA, UDP-N-acetylglucosamine 1-carboxyvinyltransferase (A7HN55; by sequence model)
- Finegoldia magna (strain ATCC 29328 / DSM 20472 / WAL 2508) (Peptostreptococcus magnus): murA, UDP-N-acetylglucosamine 1-carboxyvinyltransferase (B0S3H8; by sequence model)
- Fusobacterium nucleatum subsp. nucleatum (strain ATCC 25586 / DSM 15643 / BCRC 10681 / CIP 101130 / JCM 8532 / KCTC 2640 / LMG 13131 / VPI 4355): murA, UDP-N-acetylglucosamine 1-carboxyvinyltransferase (Q8RIQ1; by sequence model)
- Geobacillus kaustophilus (strain HTA426): murA2, UDP-N-acetylglucosamine 1-carboxyvinyltransferase 2 (Q5KUG7; by sequence model); murA1, UDP-N-acetylglucosamine 1-carboxyvinyltransferase 1 (Q5KUL0; by sequence model)
- Geobacter metallireducens (strain ATCC 53774 / DSM 7210 / GS-15): murA, UDP-N-acetylglucosamine 1-carboxyvinyltransferase (Q39YP9; by sequence model)
- Geobacter sulfurreducens (strain ATCC 51573 / DSM 12127 / PCA): murA, UDP-N-acetylglucosamine 1-carboxyvinyltransferase (Q748B3; by sequence model)
- Geotalea daltonii (strain DSM 22248 / JCM 15807 / FRC-32) (Geobacter daltonii): murA, UDP-N-acetylglucosamine 1-carboxyvinyltransferase (B9M0L4; by sequence model)
- Geotalea uraniireducens (strain Rf4) (Geobacter uraniireducens): murA, UDP-N-acetylglucosamine 1-carboxyvinyltransferase (A5G8T5; by sequence model)
- Gillisella ampelina (strain ATCC BAA-846 / DSM 112012 / S4) (Agrobacterium vitis): murA, UDP-N-acetylglucosamine 1-carboxyvinyltransferase (B9JR47; by sequence model)
- Glaesserella parasuis serovar 5 (strain SH0165) (Haemophilus parasuis): murA, UDP-N-acetylglucosamine 1-carboxyvinyltransferase (B8F4Y1; by sequence model)
- Gloeobacter violaceus (strain ATCC 29082 / PCC 7421): murA, UDP-N-acetylglucosamine 1-carboxyvinyltransferase (Q7NGP3; by sequence model)
- Gluconacetobacter diazotrophicus (strain ATCC 49037 / DSM 5601 / CCUG 37298 / CIP 103539 / LMG 7603 / PAl5): murA, UDP-N-acetylglucosamine 1-carboxyvinyltransferase (A9HFN0; by sequence model)
- Gluconobacter oxydans (strain 621H) (Gluconobacter suboxydans): murA, UDP-N-acetylglucosamine 1-carboxyvinyltransferase (Q5FSM2; by sequence model)
- Granulibacter bethesdensis (strain ATCC BAA-1260 / CGDNIH1): murA, UDP-N-acetylglucosamine 1-carboxyvinyltransferase (Q0BTB8; by sequence model)
- Haemophilus ducreyi (strain 35000HP / ATCC 700724): murA, UDP-N-acetylglucosamine 1-carboxyvinyltransferase (Q7VP51; by sequence model)
- Haemophilus influenzae (strain 86-028NP): murA, UDP-N-acetylglucosamine 1-carboxyvinyltransferase (Q4QLK7; by sequence model)
- Haemophilus influenzae (strain ATCC 51907 / DSM 11121 / KW20 / Rd): murA, UDP-N-acetylglucosamine 1-carboxyvinyltransferase (P45025; by sequence model)
- Haemophilus influenzae (strain PittEE): murA, UDP-N-acetylglucosamine 1-carboxyvinyltransferase (A5UD24; by sequence model)
- Haemophilus influenzae (strain PittGG): murA, UDP-N-acetylglucosamine 1-carboxyvinyltransferase (A5UIK7; by sequence model)
- Hahella chejuensis (strain KCTC 2396): murA, UDP-N-acetylglucosamine 1-carboxyvinyltransferase (Q2SBJ4; by sequence model)
- Halalkalibacterium halodurans (strain ATCC BAA-125 / DSM 18197 / FERM 7344 / JCM 9153 / C-125) (Bacillus halodurans): murA2, UDP-N-acetylglucosamine 1-carboxyvinyltransferase 2 (Q9K6E5; by sequence model); murA1, UDP-N-acetylglucosamine 1-carboxyvinyltransferase 1 (Q9K6I0; by sequence model)
- Halorhodospira halophila (strain DSM 244 / SL1) (Ectothiorhodospira halophila (strain DSM 244 / SL1)): murA, UDP-N-acetylglucosamine 1-carboxyvinyltransferase (A1WYW6; by sequence model)
- Halothermothrix orenii (strain H 168 / OCM 544 / DSM 9562): murA, UDP-N-acetylglucosamine 1-carboxyvinyltransferase (B8CZ07; by sequence model)
- Hamiltonella defensa subsp. Acyrthosiphon pisum (strain 5AT): murA, UDP-N-acetylglucosamine 1-carboxyvinyltransferase (C4K7J9; by sequence model)
- Helicobacter acinonychis (strain Sheeba): murA, UDP-N-acetylglucosamine 1-carboxyvinyltransferase (Q17WZ6; by sequence model)
- Helicobacter hepaticus (strain ATCC 51449 / 3B1): murA, UDP-N-acetylglucosamine 1-carboxyvinyltransferase (Q7VIM8; by sequence model)
- Helicobacter pylori (strain ATCC 700392 / 26695) (Campylobacter pylori): murA, UDP-N-acetylglucosamine 1-carboxyvinyltransferase (P56189; by sequence model)
- Helicobacter pylori (strain DSM 105292 / G27): murA, UDP-N-acetylglucosamine 1-carboxyvinyltransferase (B5Z721; by sequence model)
- Helicobacter pylori (strain HPAG1): murA, UDP-N-acetylglucosamine 1-carboxyvinyltransferase (Q1CTM2; by sequence model)
- Helicobacter pylori (strain J99 / ATCC 700824) (Campylobacter pylori J99): murA, UDP-N-acetylglucosamine 1-carboxyvinyltransferase (Q9ZLI6; by sequence model)
- Helicobacter pylori (strain P12): murA, UDP-N-acetylglucosamine 1-carboxyvinyltransferase (B6JLN6; by sequence model)
- Helicobacter pylori (strain Shi470): murA, UDP-N-acetylglucosamine 1-carboxyvinyltransferase (B2UTH9; by sequence model)
- Herminiimonas arsenicoxydans: murA, UDP-N-acetylglucosamine 1-carboxyvinyltransferase (A4G9J3; by sequence model)
- Histophilus somni (strain 129Pt) (Haemophilus somnus): murA, UDP-N-acetylglucosamine 1-carboxyvinyltransferase (Q0I3X9; by sequence model)
- Histophilus somni (strain 2336) (Haemophilus somnus): murA, UDP-N-acetylglucosamine 1-carboxyvinyltransferase (B0UUW1; by sequence model)
- Hydrogenovibrio crunogenus (strain DSM 25203 / XCL-2) (Thiomicrospira crunogena): murA, UDP-N-acetylglucosamine 1-carboxyvinyltransferase (Q31GZ1; by sequence model)
- Hyphomonas neptunium (strain ATCC 15444): murA, UDP-N-acetylglucosamine 1-carboxyvinyltransferase (Q0C2I2; by sequence model)
- Idiomarina loihiensis (strain ATCC BAA-735 / DSM 15497 / L2-TR): murA, UDP-N-acetylglucosamine 1-carboxyvinyltransferase (Q5R0J5; by sequence model)
- Jannaschia sp. (strain CCS1): murA, UDP-N-acetylglucosamine 1-carboxyvinyltransferase (Q28NA9; by sequence model)
- Janthinobacterium sp. (strain Marseille) (Minibacterium massiliensis): murA, UDP-N-acetylglucosamine 1-carboxyvinyltransferase (A6T383; by sequence model)
- Klebsiella pneumoniae subsp. pneumoniae (strain ATCC 700721 / MGH 78578): murA, UDP-N-acetylglucosamine 1-carboxyvinyltransferase (A6TEK8; by sequence model)
- Klebsiella variicola (strain 342) (Klebsiella pneumoniae): murA, UDP-N-acetylglucosamine 1-carboxyvinyltransferase (B5XSV2; by sequence model)
- Koribacter versatilis (strain Ellin345): murA, UDP-N-acetylglucosamine 1-carboxyvinyltransferase (Q1IPU1; by sequence model)
- Kosmotoga olearia (strain ATCC BAA-1733 / DSM 21960 / TBF 19.5.1): murA, UDP-N-acetylglucosamine 1-carboxyvinyltransferase (C5CFW2; by sequence model)
- Lactiplantibacillus plantarum (strain ATCC BAA-793 / NCIMB 8826 / WCFS1) (Lactobacillus plantarum): murA1, UDP-N-acetylglucosamine 1-carboxyvinyltransferase 1 (Q88UU5; by sequence model); murA2, UDP-N-acetylglucosamine 1-carboxyvinyltransferase 2 (Q88Z54; by sequence model)
- Lactobacillus acidophilus (strain ATCC 700396 / NCK56 / N2 / NCFM): murA, UDP-N-acetylglucosamine 1-carboxyvinyltransferase (Q5FME5; by sequence model)
- Lactobacillus johnsonii (strain CNCM I-12250 / La1 / NCC 533): murA, UDP-N-acetylglucosamine 1-carboxyvinyltransferase (Q74LG1; by sequence model)
- Lactococcus lactis subsp. lactis (strain IL1403) (Streptococcus lactis): murA1, UDP-N-acetylglucosamine 1-carboxyvinyltransferase 1 (Q9CI17; by sequence model); murA2, UDP-N-acetylglucosamine 1-carboxyvinyltransferase 2 (Q9CIP4; by sequence model)
- Laribacter hongkongensis (strain HLHK9): murA, UDP-N-acetylglucosamine 1-carboxyvinyltransferase (C1DBX7; by sequence model)
- Latilactobacillus sakei subsp. sakei (strain 23K) (Lactobacillus sakei subsp. sakei): murA2, UDP-N-acetylglucosamine 1-carboxyvinyltransferase 2 (Q38V49; by sequence model); murA1, UDP-N-acetylglucosamine 1-carboxyvinyltransferase 1 (Q38WK8; by sequence model)
- Lawsonia intracellularis (strain PHE/MN1-00): murA, UDP-N-acetylglucosamine 1-carboxyvinyltransferase (Q1MQ35; by sequence model)
- Legionella pneumophila (strain Lens): murA2, UDP-N-acetylglucosamine 1-carboxyvinyltransferase 2 (Q5WY61; by sequence model); murA1, UDP-N-acetylglucosamine 1-carboxyvinyltransferase 1 (Q5WYX3; by sequence model)
- Legionella pneumophila (strain Paris): murA, UDP-N-acetylglucosamine 1-carboxyvinyltransferase (Q5X6Q6; by sequence model)
- Legionella pneumophila subsp. pneumophila (strain Philadelphia 1 / ATCC 33152 / DSM 7513): murA, UDP-N-acetylglucosamine 1-carboxyvinyltransferase (Q5ZX85; by sequence model)
- Leptothrix cholodnii (strain ATCC 51168 / LMG 8142 / SP-6) (Leptothrix discophora (strain SP-6)): murA, UDP-N-acetylglucosamine 1-carboxyvinyltransferase (B1XX71; by sequence model)
- Listeria innocua serovar 6a (strain ATCC BAA-680 / CLIP 11262): murA2, UDP-N-acetylglucosamine 1-carboxyvinyltransferase 2 (Q927U1; by sequence model); murA1, UDP-N-acetylglucosamine 1-carboxyvinyltransferase 1 (Q927W7; by sequence model)
- Listeria monocytogenes serotype 4b (strain F2365): murA2, UDP-N-acetylglucosamine 1-carboxyvinyltransferase 2 (Q71WM7; by sequence model); murA1, UDP-N-acetylglucosamine 1-carboxyvinyltransferase 1 (Q71WQ2; by sequence model)
- Listeria monocytogenes serovar 1/2a (strain ATCC BAA-679 / EGD-e): murA2, UDP-N-acetylglucosamine 1-carboxyvinyltransferase 2 (Q8Y4A2; by sequence model); murA1, UDP-N-acetylglucosamine 1-carboxyvinyltransferase 1 (Q8Y4C4; by sequence model)
- Magnetococcus marinus (strain ATCC BAA-1437 / JCM 17883 / MC-1): murA, UDP-N-acetylglucosamine 1-carboxyvinyltransferase (A0L6Y9; by sequence model)
- Mannheimia succiniciproducens (strain KCTC 0769BP / MBEL55E): murA, UDP-N-acetylglucosamine 1-carboxyvinyltransferase (Q65RU6; by sequence model)
- Maricaulis maris (strain MCS10) (Caulobacter maris): murA, UDP-N-acetylglucosamine 1-carboxyvinyltransferase (Q0AQL8; by sequence model)
- Maridesulfovibrio salexigens (strain ATCC 14822 / DSM 2638 / NCIMB 8403 / VKM B-1763) (Desulfovibrio salexigens): murA, UDP-N-acetylglucosamine 1-carboxyvinyltransferase (C6BW35; by sequence model)
- Marinobacter nauticus (strain ATCC 700491 / DSM 11845 / VT8) (Marinobacter aquaeolei): murA, UDP-N-acetylglucosamine 1-carboxyvinyltransferase (A1U459; by sequence model)
- Mesorhizobium japonicum (strain LMG 29417 / CECT 9101 / MAFF 303099) (Mesorhizobium loti (strain MAFF 303099)): murA2, UDP-N-acetylglucosamine 1-carboxyvinyltransferase 2 (Q986Q6; by sequence model); murA1, UDP-N-acetylglucosamine 1-carboxyvinyltransferase 1 (Q989E5; by sequence model)
- Methylacidiphilum infernorum (isolate V4) (Methylokorus infernorum (strain V4)): murA, UDP-N-acetylglucosamine 1-carboxyvinyltransferase (B3DYW2; by sequence model)
- Methylobacillus flagellatus (strain ATCC 51484 / DSM 6875 / VKM B-1610 / KT): murA, UDP-N-acetylglucosamine 1-carboxyvinyltransferase (Q1H4S0; by sequence model)
- Methylobacterium nodulans (strain LMG 21967 / CNCM I-2342 / ORS 2060): murA, UDP-N-acetylglucosamine 1-carboxyvinyltransferase (B8IH95; by sequence model)
- Methylobacterium radiotolerans (strain ATCC 27329 / DSM 1819 / JCM 2831 / NBRC 15690 / NCIMB 10815 / 0-1): murA, UDP-N-acetylglucosamine 1-carboxyvinyltransferase (B1LUQ0; by sequence model)
- Methylobacterium sp. (strain 4-46): murA, UDP-N-acetylglucosamine 1-carboxyvinyltransferase (B0UL80; by sequence model)
- Methylocella silvestris (strain DSM 15510 / CIP 108128 / LMG 27833 / NCIMB 13906 / BL2): murA, UDP-N-acetylglucosamine 1-carboxyvinyltransferase (B8ESQ9; by sequence model)
- Methylococcus capsulatus (strain ATCC 33009 / NCIMB 11132 / Bath): murA, UDP-N-acetylglucosamine 1-carboxyvinyltransferase (Q606Q0; by sequence model)
- Methylorubrum extorquens (strain CM4 / NCIMB 13688) (Methylobacterium extorquens): murA, UDP-N-acetylglucosamine 1-carboxyvinyltransferase (B7KYA2; by sequence model)
- Methylorubrum extorquens (strain PA1) (Methylobacterium extorquens): murA, UDP-N-acetylglucosamine 1-carboxyvinyltransferase (A9W480; by sequence model)
- Methylorubrum populi (strain ATCC BAA-705 / NCIMB 13946 / BJ001) (Methylobacterium populi): murA, UDP-N-acetylglucosamine 1-carboxyvinyltransferase (B1ZKB3; by sequence model)
- Mycobacterium bovis (strain ATCC BAA-935 / AF2122/97): murA, UDP-N-acetylglucosamine 1-carboxyvinyltransferase (P0A5L3; by sequence model)
- Mycobacterium leprae (strain TN): murA, UDP-N-acetylglucosamine 1-carboxyvinyltransferase (P45821; by sequence model)
- Mycobacterium tuberculosis (strain ATCC 25618 / H37Rv): murA, UDP-N-acetylglucosamine 1-carboxyvinyltransferase (P9WJM1; by sequence model)
- Mycobacterium tuberculosis (strain CDC 1551 / Oshkosh): murA, UDP-N-acetylglucosamine 1-carboxyvinyltransferase (P9WJM0; by sequence model)
- Mycobacteroides abscessus (strain ATCC 19977 / DSM 44196 / CCUG 20993 / CIP 104536 / JCM 13569 / NCTC 13031 / TMC 1543 / L948) (Mycobacterium abscessus): murA, UDP-N-acetylglucosamine 1-carboxyvinyltransferase (O32849; by sequence model)
- Mycobacteroides chelonae (Mycobacterium chelonae): murA, UDP-N-acetylglucosamine 1-carboxyvinyltransferase (O32857)
- Mycolicibacterium fortuitum (Mycobacterium fortuitum): murA, UDP-N-acetylglucosamine 1-carboxyvinyltransferase (O32858)
- Mycolicibacterium neoaurum (Mycobacterium neoaurum): murA, UDP-N-acetylglucosamine 1-carboxyvinyltransferase (O33159)
- Mycolicibacterium paratuberculosis (strain ATCC BAA-968 / K-10) (Mycobacterium paratuberculosis): murA, UDP-N-acetylglucosamine 1-carboxyvinyltransferase (Q73X63; by sequence model)
- Mycolicibacterium phlei (Mycobacterium phlei): murA, UDP-N-acetylglucosamine 1-carboxyvinyltransferase (O33160)
- Mycolicibacterium smegmatis (Mycobacterium smegmatis): murA, UDP-N-acetylglucosamine 1-carboxyvinyltransferase (Q59561)
- Myxococcus xanthus (strain DK1622): murA, UDP-N-acetylglucosamine 1-carboxyvinyltransferase (Q1D2Q7; by sequence model)
- Neisseria gonorrhoeae (strain ATCC 700825 / FA 1090): murA, UDP-N-acetylglucosamine 1-carboxyvinyltransferase (Q5F5K6; by sequence model)
- Neisseria gonorrhoeae (strain NCCP11945): murA, UDP-N-acetylglucosamine 1-carboxyvinyltransferase (B4RPR2; by sequence model)
- Neisseria meningitidis serogroup A / serotype 4A (strain DSM 15465 / Z2491): murA, UDP-N-acetylglucosamine 1-carboxyvinyltransferase (Q9JWS7; by sequence model)
- Neisseria meningitidis serogroup B (strain ATCC BAA-335 / MC58): murA, UDP-N-acetylglucosamine 1-carboxyvinyltransferase (Q9K1Q9; by sequence model)
- Neisseria meningitidis serogroup C (strain 053442): murA, UDP-N-acetylglucosamine 1-carboxyvinyltransferase (A9LZI5; by sequence model)
- Neisseria meningitidis serogroup C / serotype 2a (strain ATCC 700532 / DSM 15464 / FAM18): murA, UDP-N-acetylglucosamine 1-carboxyvinyltransferase (A1KWN7; by sequence model)
- Nitratidesulfovibrio vulgaris (strain ATCC 29579 / DSM 644 / CCUG 34227 / NCIMB 8303 / VKM B-1760 / Hildenborough) (Desulfovibrio vulgaris): murA, UDP-N-acetylglucosamine 1-carboxyvinyltransferase (Q726D3; by sequence model)
- Nitratidesulfovibrio vulgaris (strain DP4) (Desulfovibrio vulgaris): murA, UDP-N-acetylglucosamine 1-carboxyvinyltransferase (A1V9N9; by sequence model)
- Nitratidesulfovibrio vulgaris (strain DSM 19637 / Miyazaki F) (Desulfovibrio vulgaris): murA, UDP-N-acetylglucosamine 1-carboxyvinyltransferase (B8DMV2; by sequence model)
- Nitratiruptor sp. (strain SB155-2): murA, UDP-N-acetylglucosamine 1-carboxyvinyltransferase (A6Q3K8; by sequence model)
- Nitrobacter hamburgensis (strain DSM 10229 / NCIMB 13809 / X14): murA, UDP-N-acetylglucosamine 1-carboxyvinyltransferase (Q1QRG4; by sequence model)
- Nitrobacter winogradskyi (strain ATCC 25391 / DSM 10237 / CIP 104748 / NCIMB 11846 / Nb-255): murA, UDP-N-acetylglucosamine 1-carboxyvinyltransferase (Q3SW27; by sequence model)
- Nitrosococcus oceani (strain ATCC 19707 / BCRC 17464 / JCM 30415 / NCIMB 11848 / C-107): murA, UDP-N-acetylglucosamine 1-carboxyvinyltransferase (Q3J7G9; by sequence model)
- Nitrosomonas europaea (strain ATCC 19718 / CIP 103999 / KCTC 2705 / NBRC 14298): murA, UDP-N-acetylglucosamine 1-carboxyvinyltransferase (Q82TN2; by sequence model)
- Nitrosomonas eutropha (strain DSM 101675 / C91 / Nm57): murA, UDP-N-acetylglucosamine 1-carboxyvinyltransferase (Q0AFT2; by sequence model)
- Nitrosospira multiformis (strain ATCC 25196 / NCIMB 11849 / C 71): murA, UDP-N-acetylglucosamine 1-carboxyvinyltransferase (Q2YAN2; by sequence model)
- Nocardia farcinica (strain IFM 10152): murA, UDP-N-acetylglucosamine 1-carboxyvinyltransferase (Q5Z0X7; by sequence model)
- Nostoc sp. (strain PCC 7120 / SAG 25.82 / UTEX 2576): murA, UDP-N-acetylglucosamine 1-carboxyvinyltransferase (Q8Z0C4; by sequence model)
- Novosphingobium aromaticivorans (strain ATCC 700278 / DSM 12444 / CCUG 56034 / CIP 105152 / NBRC 16084 / F199): murA, UDP-N-acetylglucosamine 1-carboxyvinyltransferase (Q2GB76; by sequence model)
- Oceanobacillus iheyensis (strain DSM 14371 / CIP 107618 / JCM 11309 / KCTC 3954 / HTE831): murA2, UDP-N-acetylglucosamine 1-carboxyvinyltransferase 2 (Q8EM55; by sequence model); murA1, UDP-N-acetylglucosamine 1-carboxyvinyltransferase 1 (Q8EM86; by sequence model)
- Oleidesulfovibrio alaskensis (strain ATCC BAA-1058 / DSM 17464 / G20) (Desulfovibrio alaskensis): murA, UDP-N-acetylglucosamine 1-carboxyvinyltransferase (Q315P9; by sequence model)
- Orientia tsutsugamushi (strain Boryong) (Rickettsia tsutsugamushi): murA, UDP-N-acetylglucosamine 1-carboxyvinyltransferase (A5CER5; by sequence model)
- Orientia tsutsugamushi (strain Ikeda) (Rickettsia tsutsugamushi): murA, UDP-N-acetylglucosamine 1-carboxyvinyltransferase (B3CSG3; by sequence model)
- Paraburkholderia phymatum (strain DSM 17167 / CIP 108236 / LMG 21445 / STM815) (Burkholderia phymatum): murA, UDP-N-acetylglucosamine 1-carboxyvinyltransferase (B2JHY7; by sequence model)
- Paraburkholderia phytofirmans (strain DSM 17436 / LMG 22146 / PsJN) (Burkholderia phytofirmans): murA, UDP-N-acetylglucosamine 1-carboxyvinyltransferase (B2SZ71; by sequence model)
- Paraburkholderia xenovorans (strain LB400): murA, UDP-N-acetylglucosamine 1-carboxyvinyltransferase (Q13TQ2; by sequence model)
- Paracidovorax citrulli (strain AAC00-1) (Acidovorax citrulli): murA, UDP-N-acetylglucosamine 1-carboxyvinyltransferase (A1TKY2; by sequence model)
- Paracoccus denitrificans (strain Pd 1222): murA, UDP-N-acetylglucosamine 1-carboxyvinyltransferase (A1B3F9; by sequence model)
- Paramagnetospirillum magneticum (strain ATCC 700264 / AMB-1) (Magnetospirillum magneticum): murA, UDP-N-acetylglucosamine 1-carboxyvinyltransferase (Q2W5T9; by sequence model)
- Parasynechococcus marenigrum (strain WH8102): murA, UDP-N-acetylglucosamine 1-carboxyvinyltransferase (Q7U5R6; by sequence model)
- Parvibaculum lavamentivorans (strain DS-1 / DSM 13023 / NCIMB 13966): murA, UDP-N-acetylglucosamine 1-carboxyvinyltransferase (A7HQF9; by sequence model)
- Pasteurella multocida (strain Pm70): murA, UDP-N-acetylglucosamine 1-carboxyvinyltransferase (P57821; by sequence model)
- Pectobacterium atrosepticum (strain SCRI 1043 / ATCC BAA-672) (Erwinia carotovora subsp. atroseptica): murA, UDP-N-acetylglucosamine 1-carboxyvinyltransferase (Q6DAF2; by sequence model)
- Pectobacterium carotovorum subsp. carotovorum (strain PC1): murA, UDP-N-acetylglucosamine 1-carboxyvinyltransferase (C6DIP6; by sequence model)
- Pelagibacter ubique (strain HTCC1062): murA, UDP-N-acetylglucosamine 1-carboxyvinyltransferase (Q4FNE4; by sequence model)
- Pelodictyon phaeoclathratiforme (strain DSM 5477 / BU-1): murA, UDP-N-acetylglucosamine 1-carboxyvinyltransferase (B4SEZ5; by sequence model)
- Photobacterium profundum (strain SS9): murA, UDP-N-acetylglucosamine 1-carboxyvinyltransferase (Q6LMC9; by sequence model)
- Photorhabdus laumondii subsp. laumondii (strain DSM 15139 / CIP 105565 / TT01) (Photorhabdus luminescens subsp. laumondii): murA, UDP-N-acetylglucosamine 1-carboxyvinyltransferase (Q7N068; by sequence model)
- Polaromonas naphthalenivorans (strain CJ2): murA, UDP-N-acetylglucosamine 1-carboxyvinyltransferase (A1VK35; by sequence model)
- Polaromonas sp. (strain JS666 / ATCC BAA-500): murA, UDP-N-acetylglucosamine 1-carboxyvinyltransferase (Q12FD4; by sequence model)
- Polynucleobacter asymbioticus (strain DSM 18221 / CIP 109841 / QLW-P1DMWA-1) (Polynucleobacter necessarius subsp. asymbioticus): murA, UDP-N-acetylglucosamine 1-carboxyvinyltransferase (A4SV13; by sequence model)
- Polynucleobacter necessarius subsp. necessarius (strain STIR1): murA, UDP-N-acetylglucosamine 1-carboxyvinyltransferase (B1XSU7; by sequence model)
- Porphyromonas gingivalis (strain ATCC BAA-308 / W83): murA, UDP-N-acetylglucosamine 1-carboxyvinyltransferase (Q7MUW1; by sequence model)
- Prochlorococcus marinus (strain AS9601): murA, UDP-N-acetylglucosamine 1-carboxyvinyltransferase (A2BSM1; by sequence model)
- Prochlorococcus marinus (strain MIT 9301): murA, UDP-N-acetylglucosamine 1-carboxyvinyltransferase (A3PED3; by sequence model)
- Prochlorococcus marinus (strain MIT 9312): murA, UDP-N-acetylglucosamine 1-carboxyvinyltransferase (Q319I9; by sequence model)
- Prochlorococcus marinus (strain MIT 9313): murA, UDP-N-acetylglucosamine 1-carboxyvinyltransferase (Q7V8L0; by sequence model)
- Prochlorococcus marinus (strain MIT 9515): murA, UDP-N-acetylglucosamine 1-carboxyvinyltransferase (A2BY07; by sequence model)
- Prochlorococcus marinus (strain NATL1A): murA, UDP-N-acetylglucosamine 1-carboxyvinyltransferase (A2C466; by sequence model)
- Prochlorococcus marinus (strain NATL2A): murA, UDP-N-acetylglucosamine 1-carboxyvinyltransferase (Q46JH1; by sequence model)
- Prochlorococcus marinus (strain SARG / CCMP1375 / SS120): murA2, UDP-N-acetylglucosamine 1-carboxyvinyltransferase 2 (Q7VAC5; by sequence model); murA1, UDP-N-acetylglucosamine 1-carboxyvinyltransferase 1 (Q7VAT0; by sequence model)
- Prochlorococcus marinus subsp. pastoris (strain CCMP1986 / NIES-2087 / MED4): murA, UDP-N-acetylglucosamine 1-carboxyvinyltransferase (Q7V0G1; by sequence model)
- Prosthecochloris aestuarii (strain DSM 271 / SK 413): murA, UDP-N-acetylglucosamine 1-carboxyvinyltransferase (B4S6J0; by sequence model)
- Proteus mirabilis (strain HI4320): murA, UDP-N-acetylglucosamine 1-carboxyvinyltransferase (B4EXL1; by sequence model)
- Protochlamydia amoebophila (strain UWE25): murA, UDP-N-acetylglucosamine 1-carboxyvinyltransferase (Q6MEP6; by sequence model)
- Pseudoalteromonas atlantica (strain T6c / ATCC BAA-1087): murA, UDP-N-acetylglucosamine 1-carboxyvinyltransferase (Q15YF4; by sequence model)
- Pseudoalteromonas translucida (strain TAC 125): murA, UDP-N-acetylglucosamine 1-carboxyvinyltransferase (Q3IG20; by sequence model)
- Pseudomonas aeruginosa (strain ATCC 15692 / DSM 22644 / CIP 104116 / JCM 14847 / LMG 12228 / 1C / PRS 101 / PAO1): murA, UDP-N-acetylglucosamine 1-carboxyvinyltransferase (Q9HVW7; by sequence model)
- Pseudomonas aeruginosa (strain LESB58): murA, UDP-N-acetylglucosamine 1-carboxyvinyltransferase (B7UZY9; by sequence model)
- Pseudomonas aeruginosa (strain UCBPP-PA14): murA, UDP-N-acetylglucosamine 1-carboxyvinyltransferase (Q02GZ1; by sequence model)
- Pseudomonas entomophila (strain DSM 28517 / CCUG 61470 / CECT 7985 / L48): murA, UDP-N-acetylglucosamine 1-carboxyvinyltransferase (Q1IEA0; by sequence model)
- Pseudomonas fluorescens (strain ATCC BAA-477 / NRRL B-23932 / Pf-5): murA, UDP-N-acetylglucosamine 1-carboxyvinyltransferase (Q4KI75; by sequence model)
- Pseudomonas fluorescens (strain Pf0-1): murA, UDP-N-acetylglucosamine 1-carboxyvinyltransferase (Q3KHZ4; by sequence model)
- Pseudomonas fluorescens (strain SBW25): murA, UDP-N-acetylglucosamine 1-carboxyvinyltransferase (C3K8X4; by sequence model)
- Pseudomonas paraeruginosa (strain DSM 24068 / PA7) (Pseudomonas aeruginosa (strain PA7)): murA, UDP-N-acetylglucosamine 1-carboxyvinyltransferase (A6VBC3; by sequence model)
- Pseudomonas putida (Arthrobacter siderocapsulatus): murA, UDP-N-acetylglucosamine 1-carboxyvinyltransferase (Q9Z3Z6; by sequence model)
- Pseudomonas putida (strain ATCC 47054 / DSM 6125 / CFBP 8728 / NCIMB 11950 / KT2440): murA, UDP-N-acetylglucosamine 1-carboxyvinyltransferase (Q88P88; by sequence model)
- Pseudomonas putida (strain ATCC 700007 / DSM 6899 / JCM 31910 / BCRC 17059 / LMG 24140 / F1): murA, UDP-N-acetylglucosamine 1-carboxyvinyltransferase (A5VZ54; by sequence model)
- Pseudomonas putida (strain GB-1): murA, UDP-N-acetylglucosamine 1-carboxyvinyltransferase (B0KQJ3; by sequence model)
- Pseudomonas putida (strain W619): murA, UDP-N-acetylglucosamine 1-carboxyvinyltransferase (B1JBC3; by sequence model)
- Pseudomonas savastanoi pv. phaseolicola (strain 1448A / Race 6) (Pseudomonas syringae pv. phaseolicola (strain 1448A / Race 6)): murA, UDP-N-acetylglucosamine 1-carboxyvinyltransferase (Q48EC7; by sequence model)
- Pseudomonas syringae pv. syringae (strain B728a): murA, UDP-N-acetylglucosamine 1-carboxyvinyltransferase (Q4ZNV7; by sequence model)
- Pseudomonas syringae pv. tomato (strain ATCC BAA-871 / DC3000): murA, UDP-N-acetylglucosamine 1-carboxyvinyltransferase (Q87WV2; by sequence model)
- Pseudothermotoga lettingae (strain ATCC BAA-301 / DSM 14385 / NBRC 107922 / TMO) (Thermotoga lettingae): murA, UDP-N-acetylglucosamine 1-carboxyvinyltransferase (A8F7P0; by sequence model)
- Psychrobacter arcticus (strain DSM 17307 / VKM B-2377 / 273-4): murA, UDP-N-acetylglucosamine 1-carboxyvinyltransferase (Q4FQF6; by sequence model)
- Psychrobacter cryohalolentis (strain ATCC BAA-1226 / DSM 17306 / VKM B-2378 / K5): murA, UDP-N-acetylglucosamine 1-carboxyvinyltransferase (Q1Q8N2; by sequence model)
- Psychrobacter sp. (strain PRwf-1): murA, UDP-N-acetylglucosamine 1-carboxyvinyltransferase (A5WCR5; by sequence model)
- Psychromonas ingrahamii (strain DSM 17664 / CCUG 51855 / 37): murA, UDP-N-acetylglucosamine 1-carboxyvinyltransferase (A1SYM0; by sequence model)
- Ralstonia nicotianae (strain ATCC BAA-1114 / GMI1000) (Ralstonia solanacearum): murA, UDP-N-acetylglucosamine 1-carboxyvinyltransferase (Q8XV78; by sequence model)
- Rhizobium etli (strain ATCC 51251 / DSM 11541 / JCM 21823 / NBRC 15573 / CFN 42): murA, UDP-N-acetylglucosamine 1-carboxyvinyltransferase (Q2KCP0; by sequence model)
